RHEA:60836: a 5'-end diphospho-adenosine in mRNA + GTP + H(+) = a 5'-end (5'-triphosphoguanosine)-adenosine in mRNA + diphosphate

Left side:
- a 5'-end diphospho-adenosine in mRNA: GENERIC:15678; reactive part a 5'-end diphospho-adenosine residue (CHEBI:143969)
- GTP [GTP(4−)]: CHEBI:37565; formula C10H12N5O14P3, charge -4; SMILES Nc1nc2c(ncn2[C@@H]2O[C@H](COP(=O)([O-])OP(=O)([O-])OP(=O)([O-])[O-])[C@@H](O)[C@H]2O)c(=O)[nH]1
- H(+) [hydron]: CHEBI:15378; formula H, charge 1; SMILES [H+]
Right side:
- a 5'-end (5'-triphosphoguanosine)-adenosine in mRNA: GENERIC:15680; reactive part a 5'-end (5'-triphospho-guanosine)-adenosine residue (CHEBI:143973)
- diphosphate [diphosphate(3−)]: CHEBI:33019; formula HO7P2, charge -3; SMILES O=P([O-])([O-])OP(=O)([O-])O
Reaction SMILES (left to right): *O[C@H]1[C@@H](O)[C@H](N2C=NC3=C2N=CN=C3N)O[C@@H]1COP(=O)([O-])OP(=O)([O-])[O-].NC1=NC2=C(N=CN2[C@@H]2O[C@H](COP(=O)([O-])OP(=O)([O-])OP(=O)([O-])[O-])[C@@H](O)[C@H]2O)C(=O)N1.[H+]>>*O[C@H]1[C@@H](O)[C@H](N2C=NC3=C2N=CN=C3N)O[C@@H]1COP(=O)([O-])OP(=O)([O-])OP(=O)([O-])OC[C@H]1O[C@@H](N2C=NC3=C2N=C(N)NC3=O)[C@H](O)[C@@H]1O.O=P([O-])([O-])OP(=O)([O-])O
Status: approved, chemically balanced.
Gene Ontology function: GO:0004484 mRNA guanylyltransferase activity
Comment: Multi-step reaction: RHEA:19881 and RHEA:60840
Specific form of: a 5'-end diphospho-(purine-ribonucleoside) in mRNA + GTP + H(+) = a 5'-end (5'-triphosphoguanosine)-(purine-ribonucleoside) in mRNA + diphosphate (RHEA:54592)

Literature: PMID:1058472, PMID:9200605, PMID:21683636, PMID:27317694, PMID:21956912, PMID:1194287, PMID:629955, PMID:3029058, PMID:1194286
